Target: USPL1
Organism: Homo sapiens
Identifier: Q5W0Q7
Protein name: SUMO-specific isopeptidase USPL1

Regulation collected from pathway and interaction resources:
FOXP3 (Forkhead box protein P3) regulates transcription of USPL1 [HTRIdb; PMID 20554955]
Binding partners, no direction known: SUMO2 [HINT, Lit-BM-17; PMID 22878415, 37712884, 21988832]; SUMO3 [HINT, IntAct; PMID 22878415, 35914814, 37712884, 25416956]

Intercellular roles and location: ecm, intracellular